Regulatory functions of rG4s in cancer cells exhibit spatial specificity
RNA G-quadruplexes in oncogene regulation and as emerging targets for cancer therapy. Zi-yan Liu, et al. Cell Commun Signal. 2026;24(NA). PMC13001201, F1

The regulatory functions of rG4s in cancer cells exhibit spatial specificity. In the cytoplasm, rG4s in the 5′UTR form stable structural barriers that impede ribosomal scanning and suppress translation, while under certain conditions they sustain IRES-dependent translation to activate specific mRNAs. rG4s can also promote uORF translation, thereby indirectly inhibiting translation of the main ORF. The mTOR signaling pathway regulates the translation of mitochondrial mRNAs to meet the metabolic demands of cancer cells. rG4s within ribosomal protein mRNAs inhibit ribosomal protein production, globally modulating translational capacity. hnRNP A1 binds to rG4s in RON mRNA, relieving translational repression and activating RON protein synthesis. Circular RNA circCLASP2 acts as a molecular platform to recruit the DHX9 helicase to unwind rG4 structures, promoting PCMT1 translation.In the nucleus, rG4s recruit RNA-binding proteins to modulate pre-mRNA splicing, promoting the generation of A-Raf isoforms and thereby reprogramming RAF–MEK–ERK/MAPK signaling activity. PKM2 binds rG4 structures on pre-mRNAs and inhibits the activity of rG4-unwinding proteins, leading to upregulation of the rG4ome and activation of EMT and cell migration pathways. Telomere elongation is accompanied by elevated levels of the long noncoding RNA TERRA, whose rG4 structures drive gene reprogramming and significantly downregulate innate immunity-related genes, including STAT1, ISG15, and OAS3

Text mining of the figure suggests these Homo sapiens genes: HNRNPF, EIF4E, MTOR, GRSF1, STAT1, ISG15, OAS3, OTUD6B, DHX9, CXCL11, STAT3, PCMT1
